A mathematical model

Component R
  values: R = 0.00077 picomolar
  d(R)/dtime = DR * pi_C - DB / pi_C * R + f
  f = {-0.00012 if time > 20 and time <= 80; otherwise 0}
Component B
  values: B = 0.00073 picomolar
  d(B)/dtime = DB / pi_C * R - kB * B
Component C
  values: C = 0.00091 picomolar
  d(C)/dtime = DC * pi_L - DA * pi_C * C
Component pi_L
  values: k1 = 0.01 second order rate constant, k2 = 10 first order rate constant, k3 = 0.00058 second order rate constant, k4 = 0.017 first order rate constant, K = 10 picomolar, ko = 0.35 first order rate constant, Io = 0 flux, IL = 0 flux, rL = 1000 flux, KOP = 200000 picomole day picomole cells, KLP = 3e+06 picomole picomole cells
  pi_L = k3 / k4 * KLP / 1 * pi_P * B / (1 + k3 * K / k4 + k1 / (k2 * ko) * (KOP / 1 / pi_P * R + Io)) * (1 + IL / rL)
Component model_parameters
  values: DA = 0.7 first order rate constant, DC = 0.0021 flux, DR = 0.0007 flux, kB = 0.189 first order rate constant, f0 = 0.05, dB = 0.7 first order rate constant, IP = 0 flux, kP = 86 first order rate constant, C_s = 0.005 picomolar, SP = 250 flux, k5 = 0.02 second order rate constant, k6 = 3 first order rate constant
  DB = f0 * dB
  pi_C = (C + f0 * C_s) / (C + C_s)
  pi_P = (P + P_0) / (P + P_s)
  P = IP / kP
  P_0 = SP / kP
  P_s = k6 / k5

This is Modeling the interactions between osteoblast and osteoclast activities in bone remodeling (CellML model, repository ModelEngineering/ExplorerSB).

Publication: PMID 15234198

This CellML model represents an extension of the core model such that such that responding osteoblasts are being removed at a constant rate from day 20 to day 80. The model runs in both OpenCell and COR to recreate the published results. The units are consistent throughout.
ABSTRACT: We propose a mathematical model explaining the interactions between osteoblasts and osteoclasts, two cell types specialized in the maintenance of the bone integrity. Bone is a dynamic, living tissue whose structure and shape continuously evolves during life. It has the ability to change architecture by removal of old bone and replacement with newly formed bone in a localized process called remodeling. The model described here is based on the idea that the relative proportions of immature and mature osteoblasts control the degree of osteoclastic activity. In addition, osteoclasts control osteoblasts differentially depending on their stage of differentiation. Despite the tremendous complexity of the bone regulatory system and its fragmentary understanding, we obtain surprisingly good correlations between the model simulations and the experimental observations extracted from the literature. The model results corroborate all behaviors of the bone remodeling system that we have simulated, including the tight coupling between osteoblasts and osteoclasts, the catabolic effect induced by continuous administration of PTH, the catabolic action of RANKL, as well as its reversal by soluble antagonist OPG. The model is also able to simulate metabolic bone diseases such as estrogen deficiency, vitamin D deficiency, senescence and glucocorticoid excess. Conversely, possible routes for therapeutic interventions are tested and evaluated. Our model confirms that anti-resorptive therapies are unable to partially restore bone loss, whereas bone formation therapies yield better results. The model enables us to determine and evaluate potential therapies based on their efficacy. In particular, the model predicts that combinations of anti-resorptive and anabolic therapies provide significant benefits compared with monotherapy, especially for certain type of skeletal disease. Finally, the model clearly indicates that increasing the size of the pool of preosteoblasts is an essential ingredient for the therapeutic manipulation of bone formation. This model was conceived as the first step in a bone turnover modeling platform. These initial modeling results are extremely encouraging and lead us to proceed with additional explorations into bone turnover and skeletal remodeling.
The original paper reference is cited below:
Modeling the interactions between osteoblast and osteoclast activities in bone remodeling, Vincent Lemaire, Frank L. Tobin, Larry D. Greller, Carolyn R. Cho, and Larry J. Suva, 2004, Journal of Theoretical Biology, 229, 293-309. PubMed ID: 15234198